Gamma tubulin in microtubule nucleation (Xenopus)
GO-CAM causal activity model. Organism: Xenopus laevis.

Activities:
1. microtubule nucleator activity, enabled by tubg1.L [PMID 32538784]
   part of: microtubule nucleation [PMID 32538784]

2. tubulin binding, enabled by tubg1.L [PMID 32538784]
   is causally upstream of or within microtubule nucleation [PMID 32538784]

3. tubulin binding, enabled by stmn1.L [PMID 32538784]
   is causally upstream of or within, negative effect (-) microtubule nucleation [PMID 32538784]

4. tubulin binding, enabled by kif2c.L [PMID 32538784]
   is causally upstream of or within, negative effect (-) microtubule nucleation [PMID 32538784]

5. microtubule binding, enabled by ckap5.L [PMID 32538784]
   is causally upstream of or within, positive effect (+) microtubule nucleation [PMID 32538784]

6. gamma-tubulin binding, enabled by ckap5.L [PMID 32538784]
   is causally upstream of or within, positive effect (+) microtubule nucleation [PMID 32538784]
Other statements:
- tubg1.L (part of gamma-tubulin complex) [PMID 32538784]

Gene products: ckap5.L, kif2c.L, stmn1.L, tubg1.L